Organism: Saccharomyces cerevisiae S288C
EC: 3.1.4.4
General function: Involved in protein binding
Specific function: Required for meiosis and spore formation. Seems to be involved in the coordinate induction of late meiotic events. PLD activity is induced under sporulation conditions and seems to be necessary to complete the meiotic cycle, but not for vegetative cell growth

## Pathways
Choline metabolism (PW002494); Ether lipid metabolism (PW002492); Glycerophospholipid metabolism (PW002493); Ether lipid metabolism (ec00565); Glycerophospholipid metabolism (ec00564)

## Reactions
PC(16:0/16:0) + water => Choline + hydron + PA(16:0/16:0)
phosphatidylcholine + water => LPA(16:0/0:0) + Choline

## Metabolites
Choline; hydron; water; PA(16:0/16:0); PC(16:0/16:0)

## Gene Ontology
Function: phosphoinositide binding; catalytic activity; binding; protein binding; lipid binding; phospholipid binding
Process: cell communication; metabolic process; cellular process

## References
PMID 1582554, PMID 8196765, PMID 8618862, PMID 8576189, PMID 14562106, PMID 15665377, PMID 18407956

Protein: Phospholipase D1 (SPO14, YKR031C, UniProt P36126); also called PLD 1, Choline phosphatase 1, Meiosis-specific sporulation-specific protein 14, Phosphatidylcholine-hydrolyzing phospholipase D1